Reaction: 3-Hydroxyhexadecenoyl Coenzyme A [side 1] = 3-Hydroxyhexadecenoyl Coenzyme A [side 2]
Mass and charge balanced. Transport between compartments.
Compounds:
- 3-Hydroxyhexadecenoyl Coenzyme A (MNXM744426; biggM:3hdeccoa), C37H60N7O18P3S, charge -4, SMILES O[CH:5]([CH2:4][C:55](=[O:54])[S:56][CH2:57][CH2:58][NH:59][C:60](=[O:61])[CH2:62][CH2:63][NH:64][C:65](=[O:66])[C@H:67]([OH:68])[C:69]([CH3:70])([CH3:71])[CH2:72][O:73][P:74](=[O:75])([O-:76])[O:77][P:78](=[O:79])([O-:80])[O:81][CH2:82][C@H:83]1[O:84][C@@H:85]([N:86]2[CH:87]=[N:88][C:89]3=[C:90]([NH2:95])[N:91]=[CH:92][N:93]=[C:94]23)[C@H:96]([OH:97])[C@@H:98]1[O:99]P(=[O:1])([O-:2])[O-:3])[CH2:6][CH2:7][CH2:8][CH2:9]C/[CH:1]=[CH:2]\[CH2:3][CH2:4][CH2:5][CH2:6][CH2:7][CH3:8]

The same reaction in each source database:
- BiGG: 3-Hydroxyhexadecenoyl Coenzyme A [cytosol] = 3-Hydroxyhexadecenoyl Coenzyme A [mitochondrion]

Names: Transport of 3-Hydroxyhexadecenoylcoa from Mitochondria into the Cytosol

Source identifiers: BiGG HDECEACBP
MetaNetX MNXR158114
